Organism: Shigella dysenteriae serotype 1 (strain Sd197)

Sub-pathway: L-glutamate 5-semialdehyde from L-glutamate
Step 1 of 2: Glutamate 5-kinase, gene proB (SDY_0474), UniProt Q32J26, EC 2.7.2.11
  L-glutamate + ATP = L-glutamyl 5-phosphate + ADP [RHEA:14877]
  Location: Cytoplasm
  Evidence for the pathway: by sequence model
Step 2 of 2: Gamma-glutamyl phosphate reductase, gene proA (SDY_0473), UniProt Q32J27, EC 1.2.1.41
  L-glutamate 5-semialdehyde + phosphate + NADP(+) = L-glutamyl 5-phosphate + NADPH + H(+) [RHEA:19541]
  Location: Cytoplasm
  Evidence for the pathway: by sequence model

Pathway: L-proline biosynthesis (amino-acid biosynthesis) in Shigella dysenteriae serotype 1 (strain Sd197).
